Caption: Reagents and conditions: (a) Boc2O, NEt3, N,N-dimethylaminopyridine (DMAP), MeCN, reflux, 6 h, 96%; (b) NaOMe, MeOH, 0 °C, 30 min, rt, 1.5 h, 99%; (c) trifluoroacetic acid (TFA), dichloromethane (DCM), rt, 2 h, 91%; (d) NaNO2, AcOH, H2O, rt, 5 h, 41%; (e) PPh3, DtBAD, CHCl3, 0 °C, 1 h, rt, 15 h, 84%; (f) NCS, AcOH, 70 °C, 2.5 h, 45%, (g) DMDO, EtOAc/acetone 1:3, 0 °C, 2 h, rt, 15 h, 34%; (h) PhSH, diisoproylethylamine (DIPEA), MeOH, rt, 2 h, 12%.
Paper: B-nor-methylene Colchicinoid PT-100 Selectively Induces Apoptosis in Multidrug-Resistant Human Cancer Cells via an Intrinsic Pathway in a Caspase-Independent Manner. Andreas Stein, et al. ACS Omega. 2022 Jan 25;7(3):2591-2603. PMC8792921, SF1
Pathway figure: Synthesis of 7 and Derivatives Thereof
